Organism: Pseudomonas aeruginosa PAO1
Location: Outer Membrane
General function: single-species biofilm formation, extracellular polysaccharide biosynthetic process, polysaccharide transport

Protein: PelC PelC (pelC, PA3062)